Type: peptide

Targets:
1. NK2 receptor [TACR2] (agonist, full agonist; pKi 6.9; human; PMID 9190866)
2. NK3 receptor [Tacr3] (agonist, full agonist; pKi 9.2; mouse; PMID 11226387)
3. NK3 receptor [TACR3] (agonist, full agonist, selective; pEC50 8.9; human; PMID 2176308, 7476898)
4. NK3 receptor [TACR3] (agonist, full agonist, selective; pKi 8.7-9.6; human; PMID 9190866, 11226387)

Ligand: [Phe(Me)7]neurokinin B